Relations of Homo sapiens PEBP1P2 in Comparative Toxicogenomics Database, through Pathway Commons

PEBP1P2 is affected by aristolochic acid A [PMID 33212167].